Causal activity model. Organism: Saccharomyces cerevisiae S288C.

1. beta-fructofuranosidase activity, enabled by SUC2 [GO_REF:0000123, PMID 363706]
   water + sucrose => D-fructose + beta-D-glucose [GO_REF:0000123]
   occurs in: cytosol [GO_REF:0000123]
   part of: sucrose catabolic process [GO_REF:0000123]

Gene products: SUC2

Model: sucrose degradation